EC 3.1.1.103: teichoic acid D-alanine hydrolase

Class: Hydrolases (EC 3.-.-.-) > Acting on ester bonds (EC 3.1.-.-) > Carboxylic ester hydrolases (EC 3.1.1.-)
Reaction catalysed:
- [(4-D-Ala)-(2-GlcNAc)-Rib-ol-P]n-[Gro-P]m-beta-D-ManNAc-(1->4)-alpha-D-GlcNAc-P-peptidoglycan + n H2O = [(2-GlcNAc)-Rib-ol-P]n-[Gro-P]m-beta-D-ManNAc-(1->4)-alpha-D-GlcNAc-P-peptidoglycan + n D-alanine
Comments:
- The enzyme, characterized from the bacterium Staphylococcus aureus, removes D-alanine groups from the teichoic acid produced by this organism, thus modulating the electrical charge of the bacterial surface.
- The activity greatly increases methicillin resistance in MRSA strains.

Swiss-Prot proteins (8 in 8 organisms):
- Staphylococcus aureus: fmtA (O50608)
- Staphylococcus aureus (strain COL): fmtA (Q5HH27)
- Staphylococcus aureus (strain MRSA252): fmtA (Q6GI27)
- Staphylococcus aureus (strain MSSA476): fmtA (Q6GAF6)
- Staphylococcus aureus (strain MW2): fmtA (Q7A185)
- Staphylococcus aureus (strain Mu50 / ATCC 700699): fmtA (Q7A2T0)
- Staphylococcus aureus (strain N315): fmtA (Q7A6A2)
- Staphylococcus aureus (strain NCTC 8325 / PS 47): fmtA (Q2FZK3)
